Reaction: N-carbamoyl-2-oxoglycine (MNXM1088) + NAD(P)H (MNXM162231) = NAD(P) (MNXM137) + (S)-ureidoglycolate (MNXM733673)
Not balanced or not checked.
Compounds:
- N-carbamoyl-2-oxoglycine (MNXM1088; chebi:57824), C3H3N2O4, charge -1, SMILES NC(=O)NC(=O)C(=O)[O-]
- NAD(P)H (MNXM162231; metacycM:NADH-P-OR-NOP), C21H26N7O14P2*, charge -2, SMILES [*]O[C@@H]1[C@H](O)[C@@H](COP(=O)([O-])OP(=O)([O-])OC[C@H]2O[C@@H](N3C=CCC(C(N)=O)=C3)[C@H](O)[C@@H]2O)O[C@H]1N1C=NC2=C1N=CN=C2N
- NAD(P) (MNXM137; metacycM:NAD-P-OR-NOP), C21H25N7O14P2*, charge -1, SMILES [*]O[C@@H]1[C@H](O)[C@@H](COP(=O)([O-])OP(=O)([O-])OC[C@H]2O[C@@H]([N+]3=CC=CC(C(N)=O)=C3)[C@H](O)[C@@H]2O)O[C@H]1N1C=NC2=C(N)N=CN=C21
- (S)-ureidoglycolate (MNXM733673; chebi:57296), C3H5N2O4, charge -1, SMILES NC(=O)N[C@@H](O)C(=O)[O-]

The same reaction in each source database:
- MetaCyc: (S)-ureidoglycolate + NAD(P)+ => N-carbamoyl-2-oxoglycine + NAD(P)H + H+
- ModelSEED: Ureidoglycolate + NAD-P-OR-NOP = H+ + Oxalurate + NADH-P-OR-NOP

Names: (S)-ureidoglycolate:NAD(P)+ oxidoreductase; R165-RXN.c; ureidoglycolate dehydrogenase; ureidoglycolate dehydrogenase [NAD(P)(+)]
EC numbers: 1.1.1.154 (ureidoglycolate dehydrogenase [NAD(P)(+)])
Source identifiers: MetaCyc R165-RXN, ModelSEED rxn20672
MetaNetX MNXR116187
